LINC00674 (Homo sapiens): relations recorded in Comparative Toxicogenomics Database

LINC00674 is affected by cadmium atom [PMID 23369406]; methylmercury chloride [PMID 28001369].